Glucose-6-Phosphate
Homo sapiens, Comparative Toxicogenomics Database, MeSH D019298

Interactions in context:
- APP protein mutant form results in decreased abundance of Glucose-6-Phosphate (PMID 39172838)
- PF-06840003 inhibits the reaction [APP protein mutant form results in decreased abundance of Glucose-6-Phosphate] (PMID 39172838)
- G6PC2 protein results in increased hydrolysis of Glucose-6-Phosphate (PMID 14722102)
- MAPT protein mutant form results in decreased abundance of Glucose-6-Phosphate (PMID 39172838)
- PF-06840003 inhibits the reaction [MAPT protein mutant form results in decreased abundance of Glucose-6-Phosphate] (PMID 39172838)

Effects on cell and tissue processes:
- [[Adenosine Triphosphate co-treated with lipopolysaccharide, Escherichia coli O111 B4] affects carbohydrate metabolic process] which results in increased abundance of Glucose-6-Phosphate, in THP-1 Cells (PMID 37001609)
- [[Adenosine Triphosphate co-treated with lipopolysaccharide, Escherichia coli O111 B4 co-treated with hydroxysafflor yellow A] affects carbohydrate metabolic process] which results in increased abundance of Glucose-6-Phosphate, in THP-1 Cells (PMID 37001609)
- [[Melatonin co-treated with ortho-topolin riboside] affects carbohydrate metabolic process] which results in decreased abundance of Glucose-6-Phosphate, in A549 Cells (PMID 38325522)
- [[Melatonin co-treated with ortho-topolin riboside] affects carbohydrate metabolic process] which results in increased abundance of Glucose-6-Phosphate, in Lung, Cell Line, Tumor (PMID 38325522)
- [ortho-topolin riboside affects carbohydrate metabolic process] which results in decreased abundance of Glucose-6-Phosphate, in A549 Cells (PMID 35066937, 38325522)
- [ortho-topolin riboside affects carbohydrate metabolic process] which results in decreased abundance of Glucose-6-Phosphate, in Lung, Cell Line, Tumor (PMID 35066937)
- [ortho-topolin riboside affects carbohydrate metabolic process] which results in decreased abundance of Glucose-6-Phosphate, in Lung, Cell Line (PMID 35066937)
- [ortho-topolin riboside affects carbohydrate metabolic process] which results in increased abundance of Glucose-6-Phosphate, in Lung, Cell Line, Tumor (PMID 38325522)
- [ochratoxin A affects regulation of cellular metabolic process] which results in increased abundance of Glucose-6-Phosphate, in Kidney Tubules, Proximal, Cell Line (PMID 30559759)
